RBBP8: innate immunity interactions
Curated in InnateDB. Organism: Homo sapiens.

- Phosphorylation of RBBP8 by ATM (phosphorylation reaction; ATM as enzyme, RBBP8 as enzyme target). in-gel kinase assay, PMID 10608806